# vacuole membrane
Organism: Homo sapiens
Source: Ramilowski location, location

Members (93):
ABCC4, ABCG5, AQP12A, AQP12B, AQP5, AQP6, AQP8, ATP13A2, ATP13A3, ATP13A4, ATP13A5, ATP6AP1, ATP6AP1L, ATP6V0B, ATP6V0C, ATP6V0E1, ATP6V0E2, CACNA1E, CATSPER1, CATSPER2, CATSPER4, CLN3, CYB561, CYB561A3, CYB561D1, CYBRD1, DISP1, MFSD10, MFSD14A, MFSD14B, MFSD8, MFSD9, MIP, MS4A7, NALCN, PLPP5, PM20D1, SCN10A, SCN11A, SCN1A, SCN2A, SCN3A, SCN7A, SCN8A, SCN9A, SLC11A1, SLC11A2, SLC15A3, SLC22A17, SLC24A2
SLC24A3, SLC24A4, SLC24A5, SLC2A10, SLC30A2, SLC30A3, SLC30A4, SLC30A8, SLC31A2, SLC32A1, SLC35F3, SLC35F4, SLC35F5, SLC36A1, SLC36A2, SLC36A3, SLC36A4, SLC38A11, SLC38A9, SLC43A1, SLC43A2, SLC43A3, SLC45A4, SLC46A1, SLC66A1, SLC66A1LP, SLC66A2, SLC8B1, SMPDL3A, STIMATE, TMEM138, TPCN1, TPCN2, VAMP1, VAMP2, VAMP3, VAMP4, VAMP7, VAMP8, VMP1, XPR1, ZDHHC15, ZDHHC20